Pathway figure: Possible apoptotic pathway induced by photoactivated ZnPcSmix in monolayer cells 24 h post PDT
Paper: Modes of Cell Death Induced by Photodynamic Therapy Using Zinc Phthalocyanine in Lung Cancer Cells Grown as a Monolayer and Three-Dimensional Multicellular Spheroids. Sello L. Manoto, et al. Molecules. 2017 May;22(5):791. PMC6154333, Figure 2
Candidate Homo sapiens genes, from OCR of the figure and alias matching: TNF, BIRC3, CASP8, BID, BAG3, CASP3, CASP6, CASP9, BCL2L10, BAX, BAK1, TP53BP2, GADD45A

Caption: Possible apoptotic pathway induced by photoactivated ZnPcSmix in monolayer cells 24 h post PDT. TNF triggers the extrinsic apoptotic pathway by binding to the TNF receptor and initiating the caspase cascade. CASP8 can directly induce apoptosis or cleave BID into truncated Bid which translocates to the mitochondria. In the mitochondria, BID can result in the release of cytochrome C (cyt c) which activates CASP9 and eventually CASP3. However, in this study, CASP3 and CASP6 were downregulated. BCL2L10 blocks apoptosis induced BAX which in turn is antagonized by BAK 1.
